MNXR193663: reaction in the MetaNetX namespace

Reaction: L-homocysteine + a [methyl-Co(III) corrinoid Fe-S protein] = a [Co(I) corrinoid Fe-S protein] + H(+) + L-methionine
Mass and charge balanced.
Compounds:
- L-homocysteine (MNXM123; chebi:58199), C4H9NO2S, charge 0, SMILES [NH3+][C@@H](CCS)C(=O)[O-]
- a [methyl-Co(III) corrinoid Fe-S protein] (MNXM8875; metacycM:Methylated-corrinoid-Fe-S-Proteins), C68H98CoN16O16P*2, charge 2, SMILES [*]N[C@@H](CC1=CNC=[NH+]1)C([*])=O.COC1=CC=C2C(=C1)[NH+]=CN2[C@H]1O[C@H](CO)[C@@H](OP(=O)([O-])O[C@H](C)CNC(=O)CC[C@@]2(C)C3=C(C)C4=[N+]5C(=CC6=[N+]7C(=C(C)C8=[N+]9[C@@](C)([C@@H]([C@@H]2CC(N)=O)N3[Co-2]579C)[C@@](C)(CC(N)=O)[C@@H]8CCC(N)=O)[C@@](C)(CC(N)=O)[C@@H]6CCC(N)=O)C(C)(C)[C@@H]4CCC(N)=O)[C@H]1O
- a [Co(I) corrinoid Fe-S protein] (MNXM147400; metacycM:CoI-Corrinoid-Fe-S-proteins), C67H95CoN16O16P*2, charge 1, SMILES [*]N[C@@H](CC1=CNC=[NH+]1)C([*])=O.COC1=CC=C2C(=C1)[NH+]=CN2[C@H]1O[C@H](CO)[C@@H](OP(=O)([O-])O[C@H](C)CNC(=O)CC[C@@]2(C)C3=C(C)C4=[N+]5C(=CC6=[N+]7C(=C(C)C8=[N+]9[C@@](C)([C@@H]([C@@H]2CC(N)=O)N3[Co-3]579)[C@@](C)(CC(N)=O)[C@@H]8CCC(N)=O)[C@@](C)(CC(N)=O)[C@@H]6CCC(N)=O)C(C)(C)[C@@H]4CCC(N)=O)[C@H]1O
- H(+) (MNXM1; mnx:PROTON), H, charge 1, SMILES [H+]
- L-methionine (MNXM738804; chebi:57844), C5H11NO2S, charge 0, SMILES CSCC[C@H]([NH3+])C(=O)[O-]
EC numbers: 2.1.1.M85

The same reaction in each source database:
- MetaCyc RXN-22105: a [methyl-Co(III) corrinoid Fe-S protein] + L-homocysteine => a [Co(I) corrinoid Fe-S protein] + L-methionine + H+
